Ligand: denatonium
Type: synthetic organic

Targets:
1. TAS2R10 [TAS2R10] (agonist; pEC50 4.1; human; PMID 23283334)
2. TAS2R13 [TAS2R13] (agonist; human; PMID 20022913)
3. TAS2R30 [TAS2R30] (agonist; pEC50 6.6; human; PMID 20022913)
4. TAS2R46 [TAS2R46] (agonist; pEC50 3.6; human; PMID 20022913)